Pathway figure: Glycolytic Metabolism
Paper: On the Role of Glycolysis in Early Tumorigenesis—Permissive and Executioner Effects. Fabrizio Marcucci, et al. Cells. 2023 Apr;12(8). PMC10137279, F1
Text mining of the figure suggests these Homo sapiens genes: AZU1, HDLBP, SLBP, STAM2, HEBP1, GPI, GNPDA1, PFKL, PFKM, PFKP, ALDOA, ALDOB, ALDOC, GAPDH, GAPDHP44, VCAN, ENO1, ENO2, ENO3, ENO4, PDK1, PDK2, PDK3, PDK4, PDP1, DLAT, DLD, PDHA1, PDHA2, PDHB, PDHX, LDHA, LDHB, LDHC

Caption: Glycolytic Metabolism. Enzymes and metabolites are depicted as well as some of the pathways that branch off from glycolysis and are discussed in the text. Green arrows indicate irreversible reactions. The final steps occurring under aerobic (aerobic glycolysis) or anaerobic conditions (anaerobic glycolysis) are indicated. ALDO, fructose-biphosphate aldolase; ENO, enolase; GAPDH, glyceraldehyde 3-phosphate dehydrogenase; GPI, glucose 6-phosphate isomerase; HBP, hexosamine biosynthetic pathway; HK, hexokinase; LDH, lactate dehydrogenase; PDH, pyruvate dehydrogenase; PDK, pyruvate dehydrogenase kinase; PFK, phosphofructo-2-kinase; PGK, phosphoglycerate kinase; PGM, phosphoglycerate mutase; PK, pyruvate kinase; PPP, pentose phosphate pathway; TPI, triosephosphate isomerase.
